Organism: Arabidopsis thaliana
Source: miRTarBase
Content: experimentally tested microRNA to target interactions; genes are those of the organism named

Repressed targets with strong evidence (2):
- CSD1 (copper/zinc superoxide dismutase 1): Western blot (site AAGGGGUUUCCUGAGAUCACA); PMID 18392778
- CSD2 (copper/zinc superoxide dismutase 2): Western blot (site UGCGGGUGACCUGGGAAACAUA); Western blot, 5""RACE, Northern blot, Other (site CGUCAUGCGGGUGACCUGGGAAACAUAAAUGCCAAU); PMID 18392778, 20400846

Weak evidence from "5""""RACE, Northern blot", PMID 20400846 (1):
CCS

microRNA: ath-miR398b-3p
